Organism: Mycobacterium tuberculosis (strain ATCC 25618 / H37Rv)

Sub-pathway: nicotinate from nicotinamide
Step 1 of 1: Nicotinamidase/pyrazinamidase, gene pncA (Rv2043c), UniProt I6XD65, EC 3.5.1.19, 3.5.1.-
  nicotinamide + H2O = nicotinate + NH4(+) [RHEA:14545] PMID:18201201
  pyrazinamide + H2O = pyrazine-2-carboxylate + NH4(+) [RHEA:35063] PMID:18201201
  Cofactors: Mn(2+), Fe(2+)
  Regulation: Is inhibited by Cu(2+), Zn(2+) and Fe(3+).
  Evidence for the pathway: by similarity

Pathway: nicotinate biosynthesis (cofactor biosynthesis) in Mycobacterium tuberculosis (strain ATCC 25618 / H37Rv).
